superpathway of N-acetylneuraminate degradation

Organisms with evidence: Abiotrophia defectiva, Clostridium perfringens, Clostridium perfringens 13, Clostridium perfringens A99Inferred from experiment [Kruger01], Escherichia coli K-12 substr. MG1655, Streptococcus anginosus, Streptococcus constellatus, Streptococcus gordonii, Streptococcus intermedius, Streptococcus mitis, Streptococcus oralis, Streptococcus sanguinis
Source: MetaCyc
The source copy stores no step order; order and directions below are inferred from shared metabolites.

Identifier: P441-PWY
Synonyms: N-acetylneuraminate catabolism; sialic acid degradation
Pathway class: Carboxylic Acid Degradation
Sub-pathways: acetate and ATP formation from acetyl-CoA I; glycolysis II (from fructose 6-phosphate); N-acetylglucosamine degradation I; N-acetylneuraminate and N-acetylmannosamine degradation I; pyruvate fermentation to ethanol I; pyruvate fermentation to acetate IV
Expected taxonomic range: Bacteria
Key reactions: pyruvate formate-lyase
References: PMID 11841250, 2199505, 10707943, 8906124, 10509480, 12180977, 10447878, 11432751, 10692836, 16262798, 18063573, 885611

Summary:
Several viridans streptococci, such as Streptococcus oralis, are able to enter the bloodstream through dental caries and cause several serious infections, including endocarditis, brain abscesses and, in immunocompromised patients, septicaemia [PMID 885611, 10692836, 10509480].

The exact mechanisms by which these organisms proliferate in vivo are unknown. One of the potential sources of fermentable carbohydrate are host-derived sialic acids such as N-acetylneuraminate, which is present in serum, and can be liberated from glycoproteins and other sialoglyoconjugates via the action of sialidases [PMID 2199505, 10707943].

Several species of the viridans streptococci, including Abiotrophia defectiva, Streptococcus anginosus, Streptococcus constellatus, Streptococcus gordonii, Streptococcus intermedius, Streptococcus mitis, Streptococcus oralis and Streptococcus sanguinis are able to utilize N-acetylneuraminate as a sole carbon source, independently of sialidase production [PMID 8906124]. The major end products of N-acetylneuraminate metabolism in these organisms are formate, acetate and ethanol.

A transport system for N-acetylneuraminate was characterized in Streptococcus oralis [PMID 10509480]. This system followed typical Michaelis-Menten kinetics, with a Km of 21.0 μM and a Vmax of 2.65 nmoles/min/mg of dry cell mass.

The pathway for the degradation of N-acetylneuraminate has been studied in viridans streptococci, and its first part is essentially identical to the pathway found in Escherichia coli K-12 (see superpathway of N-acetylglucosamine, N-acetylmannosamine and N-acetylneuraminate degradation). The first step of the pathway consists of splitting of N-acetylneuraminate into N-acetyl-β-D-mannosamine and pyruvate, catalyzed by the enzyme N-acetylneuraminate lyase. N-acetyl-β-D-mannosamine is then phosphorylated to N-acetyl-D-mannosamine 6-phosphate. Next the acetyl group is removed (by N-acetylglucosamine-6-phosphate deacetylase), followed by removal of the ammoium group (by glucosamine-6-phosphate deaminase), resulting in formation of β-D-fructofuranose 6-phosphate, which enters glycolysis for substrate level phosphorylation.

In oral streptococci the end product of glycolysis, pyruvate, can be fermented into either (S)-lactate or to formate, acetate and ethanol. When grown on N-acetylneuraminate no lactate is produced, and only the later three products are observed [PMID 8906124].

Reaction steps:
1. N-acetyl-β-neuraminate <=> aceneuramate (RXN0-7389)
   enzyme: N-acetylneuraminate anomerase, gene not recorded
2. aceneuramate => N-acetyl-D-mannosamine + pyruvate (EC 4.1.3.3; RXN0-7390)
   enzyme: N-acetylneuraminate lyase, gene not recorded
3. N-acetyl-D-mannosamine + ATP => H+ + N-acetyl-D-mannosamine 6-phosphate + ADP (EC 2.7.1.60; NANK-RXN)
   enzyme: N-acetylmannosamine kinase [Escherichia coli], encoded by nanK (b3222); located in cytosol
   enzyme: N-acetylmannosamine kinase [Rattus norvegicus], encoded by Gne (O35826)
   enzyme: N-acetylmannosamine kinase [Salmonella enterica], encoded by nanK (STM3336); activated by Mg2+ (allosteric); located in cytosol
4. N-acetyl-D-mannosamine 6-phosphate <=> N-acetyl-D-glucosamine 6-phosphate (EC 5.1.3.9; NANE-RXN)
   enzyme: N-acetylmannosamine-6-phosphate 2-epimerase [Clostridium perfringens], encoded by nanE (CPE0184)
5. N-acetyl-D-glucosamine 6-phosphate + H2O => D-glucosamine 6-phosphate + acetate (EC 3.5.1.25; NAG6PDEACET-RXN)
   enzyme: N-acetylglucosamine-6-phosphate deacetylase [Escherichia coli], encoded by nagA (b0677); cofactors: Zn2+; inhibited by acetate (competitive), D-glucosamine 6-phosphate (noncompetitive), β-D-fructofuranose 6-phosphate; located in cytosol
   enzyme: N-acetylglucosamine-6-phosphate deacetylase [Vibrio cholerae], encoded by nagA (VC_0994); activated by Co2+; inhibited by Cu2+, EDTA, p-chloromercuribenzoate, N-ethylmaleimide
   enzyme: N-acetylglucosamine-6-phosphate deacetylase [Streptococcus sanguinis], encoded by nagA (A3CQ16)
6. D-glucosamine 6-phosphate + H2O <=> β-D-fructofuranose 6-phosphate + ammonium (EC 3.5.99.6; GLUCOSAMINE-6-P-DEAMIN-RXN)
   enzyme: glucosamine-6-phosphate deaminase [Escherichia coli], encoded by nagB (b0678); activated by N-acetyl-D-glucosamine 6-phosphate (allosteric), URIDYLYL-PII (allosteric), putative N-acetylmannosamine-6-phosphate epimerase (allosteric), PTSH-MONOMER (allosteric); inhibited by 2-deoxy-2-amino glucitol-6-phosphate (competitive); located in cytosol
   enzyme: glucosamine-6-phosphate deaminase [Streptococcus sanguinis], encoded by nagB (SSA_0746)
   enzyme: glucosamine-6-phosphate deaminase [Thermococcus kodakarensis], encoded by glmD (TK1755)
   enzyme: glucosamine 6-phosphate isomerase [Giardia intestinalis], encoded by GPI1 (O97439); inhibited by 2-deoxy-2-amino glucitol-6-phosphate (competitive), N-ethylmaleimide, iodoacetamide; located in cytosol
7. β-D-fructose 1,6-bisphosphate + H2O => β-D-fructofuranose 6-phosphate + phosphate (EC 3.1.3.11; F16BDEPHOS-RXN)
   enzyme: fructose-1,6-bisphosphatase [Arabidopsis thaliana], encoded by FINS1 (At1g43670); located in cytoplasm, nucleus
   enzyme: fructose-1,6-bisphosphatase [Escherichia coli], encoded by fbp (b4232); cofactors: Mg2+; activated by sulfate, citrate, phosphoenolpyruvate; inhibited by β-D-glucose 6-phosphate, β-D-fructose 2,6-bisphosphate (competitive), phosphoenolpyruvate, AMP (noncompetitive); located in cytosol
   enzyme: fructose-1,6-bisphosphatase [Homo sapiens], encoded by FBP1 (P09467), FBP2 (O00757)
   enzyme: fructose 1,6-bisphosphatase [Synechocystis sp. PCC 6803], encoded by slr2094; inhibited by AMP
   enzyme: fructose-1,6-bisphosphatase [Escherichia coli], encoded by glpX (b3925); cofactors: Mn2+; activated by phosphoenolpyruvate; inhibited by phosphate (competitive), ADP, Li+; located in cytosol
   enzyme: fructose 1,6-bisphosphatase [Arabidopsis thaliana], encoded by HCEF1 (At3g54050); located in chloroplast stroma, chloroplast
   enzyme: fructose-1,6-biphosphate phosphatase [Escherichia coli], encoded by phoA (b0383); located in periplasm (sensu Gram-negative Bacteria)
   enzyme: fructose 1,6-bisphosphatase [Escherichia coli], encoded by ybhA (b0766); cofactors: Mg2+; located in cytosol
   enzyme: fructose-1,6-bisphosphatase [Escherichia coli], encoded by yggF (b2930); cofactors: Mn2+; activated by L-dithiothreitol; inhibited by phosphate, Li+, potassium chloride, ATP; located in cytosol
   enzyme: fructose 1,6-bisphosphatase [Synechocystis sp. PCC 6803], encoded by fbp (slr0952)
   follows step 8
8. ATP + β-D-fructofuranose 6-phosphate => H+ + ADP + β-D-fructose 1,6-bisphosphate (EC 2.7.1.11; 6PFRUCTPHOS-RXN)
   enzyme: 6-phosphofructose kinase [Escherichia coli], encoded by pfkA (Z5460)
   enzyme: 6-phosphofructokinase, gene not recorded (protein cytosolic 6-phosphofructokinase); inhibited by ATP
   enzyme: 6-phosphofructokinase [Homo sapiens], encoded by PFKP (Q01813), PFKM (P08237), PFKL (P17858); located in cytosol
   enzyme: 6-phosphofructokinase, gene not recorded (protein 6-phosphofructokinase subunit); activated by citrate (allosteric), β-D-fructofuranose 6-phosphate (allosteric); inhibited by 3-phospho-D-glycerate, phosphoenolpyruvate, 2-phospho-D-glycerate, ATP, ADP (competitive), sodium sulfate, ADP (uncompetitive)
   enzyme: phosphofructokinase [Thermotoga maritima], encoded by pfkA (TM_0209)
   enzyme: 6-phosphofructokinase, gene not recorded (protein plastidic 6-phosphofructokinase); activated by phosphate; inhibited by 2-phospho-D-glycerate, 2-phosphoglycolate, phosphoenolpyruvate, 3-phospho-D-glyceroyl phosphate, ADP
   enzyme: 6-phosphofructokinase [Mycoplasma pneumoniae], encoded by pfkA (MPN_302)
   enzyme: 6-phosphofructokinase [Escherichia coli], encoded by pfkA (b3916); cofactors: Mg2+; activated by GDP (allosteric), β-D-fructofuranose 6-phosphate, ADP (allosteric); inhibited by phosphoenolpyruvate (allosteric); located in cytosol
   enzyme: 6-phosphofructokinase, gene not recorded (protein cytosolic 6-phosphofructokinase); inhibited by 3-phospho-D-glyceroyl phosphate, 2-phosphoglycolate, ADP, phosphoenolpyruvate
   enzyme: phosphofructokinase [Saccharomyces cerevisiae], encoded by PFK1 (YGR240C) + PFK2 (YMR205C); located in cytosol, mitochondrial outer membrane, mitochondrion, cytoplasm
   enzyme: 6-phosphofructokinase [Escherichia coli], encoded by pfkB (b1723); cofactors: Mg2+; activated by PTSH-MONOMER (allosteric); inhibited by β-D-fructose 1,6-bisphosphate (competitive), phosphate, ATP (allosteric), K+; located in cytosol
   enzyme: 6-phosphofructokinase, gene not recorded (protein chloroplastic 6-phosphofructokinase); inhibited by ATP, 2-phosphoglycolate, 3-phospho-D-glycerate, 2-phospho-D-glycerate, phosphoenolpyruvate
   enzyme: 6-phosphofructokinase [Lactococcus lactis], encoded by pfkA (P0DOB6)
   follows step 6
9. β-D-fructose 1,6-bisphosphate <=> glycerone phosphate + D-glyceraldehyde 3-phosphate (EC 4.1.2.13; F16ALDOLASE-RXN)
   enzyme: fructose-1,6-bisphosphate aldolase, gene not recorded (protein cytosolic fructose-bisphosphate aldolase)
   enzyme: D-fructose-1,6-bisphosphate D-glyceraldehyde-3-phosphate-lyase (glycerone-phosphate-forming) [Methanocaldococcus jannaschii], encoded by MJ1585
   enzyme: fructose-1,6-bisphosphate aldolase, gene not recorded (protein fructose-1,6-bisphosphate aldolase subunit); inhibited by D-ribose 5-phosphate (competitive), AMP (competitive), ADP (competitive), ATP
   enzyme: fructose bisphosphate aldolase, gene not recorded (protein fructose bisphosphate aldolase subunit); inhibited by EDTA
   enzyme: fructose-bisphosphate aldolase [Homo sapiens], encoded by ALDOC (P09972), ALDOA (P04075)
   enzyme: fructose-1,6-bisphosphate aldolase [Spinacia oleracea], encoded by FBA2 (P16096); located in chloroplast
   enzyme: fructose-1,6-bisphosphate aldolase, gene not recorded; activated by D-ribose 5-phosphate; inhibited by L-dehydro-ascorbate, phosphoenolpyruvate, D-gluconate 6-phosphate
   enzyme: fructose-bisphosphate aldolase, gene not recorded
   enzyme: fructose bisphosphate aldolase [Escherichia coli], encoded by fbaA (b2925); cofactors: Zn2+; activated by ammonium, K+; inhibited by Ni2+, EDTA; located in cell wall (sensu Gram-negative Bacteria), inner membrane (sensu Gram-negative Bacteria), cytosol
   enzyme: fructose-1,6-bisphosphate aldolase [Methanocaldococcus jannaschii], encoded by aroA' (MJ0400)
   enzyme: fructose-bisphosphate aldolase, gene not recorded; cofactors: Zn2+
   enzyme: fructose-1,6-bisphosphate aldolase [Spinacia oleracea], encoded by FBA1 (P29356); located in cytosol
   enzyme: fructose-bisphosphate aldolase [Escherichia coli], encoded by fbaB (b2097); activated by citrate; inhibited by borohydride (irreversible); located in cytosol
   enzyme: fructose-1,6-bisphosphate aldolase [Pyrococcus furiosus], encoded by fba (PF1956); activated by citrate
   enzyme: D-fructose 1,6-bisphosphate aldolase, gene not recorded (protein fructose-1,6-biphosphate aldolase); inhibited by glycerone phosphate (competitive)
   enzyme: fructose-bisphosphate aldolase [Mycoplasma pneumoniae], encoded by fba (MPN_025)
   enzyme: fructose-bisphosphate aldolase [Homo sapiens], encoded by ALDOB (P05062); located in cytoplasm
   enzyme: fructose-bisphosphate aldolase [Enterococcus faecalis], encoded by fba
   enzyme: fructose-bisphosphate aldolase [Synechocystis sp. PCC 6803], encoded by fbaA (sll0018), fbaB (slr0943)
10. glycerone phosphate <=> D-glyceraldehyde 3-phosphate (EC 5.3.1.1; TRIOSEPISOMERIZATION-RXN)
   enzyme: triosephosphate isomerase [Lactococcus lactis], encoded by tpiA (LL1134)
   enzyme: D-glyceraldehyde-3-phosphate aldose-ketose-isomerase [Methanocaldococcus jannaschii], encoded by tpiA (MJ1528)
   enzyme: triosephosphate isomerase [Lactobacillus delbrueckii], encoded by tpiA (O32757)
   enzyme: triose phosphate isomerase, gene not recorded (protein cytosolic triose phosphate isomerase); inhibited by β-D-fructose 1,6-bisphosphate, 2-phosphoglycolate, succinate, ATP, citrate, 2-phospho-D-glycerate (competitive), 2,3-diphospho-D-glycerate (competitive), β-D-glucose 6-phosphate, β-D-fructofuranose 6-phosphate, 3-phospho-D-glycerate (competitive), α-D-glucopyranose 1-phosphate, phosphoenolpyruvate (competitive), chloroacetol-phosphate (irreversible)
   enzyme: triosephosphate isomerase [Methanothermobacter thermautotrophicus], encoded by tpiA (MTH_1041)
   enzyme: triosephosphate isomerase [Thermotoga maritima], encoded by pgk (TM_0689); located in cytosol
   enzyme: triosephosphate isomerase [Synechocystis sp. PCC 6803], encoded by tpiA (Q95554)
   enzyme: triosephosphate isomerase [Homo sapiens], encoded by TPI1 (P60174)
   enzyme: triose phosphate isomerase [Pyrococcus woesei], encoded by tpiA (P62003)
   enzyme: triosephosphate isomerase [Mycoplasma pneumoniae], encoded by tpiA (MPN_629)
   enzyme: triosephosphate isomerase, gene not recorded (protein cytosolic triosephosphate isomerase); inhibited by iodoacetate, arsenate (competitive), 2-phosphoglycolate (competitive), copper sulfate, p-hydroxymercuribenzoate
   enzyme: triose-phosphate isomerase [Arabidopsis thaliana], encoded by CTIMC (At3g55440); inhibited by glutathione disulfide
   enzyme: triosephosphate isomerase, gene not recorded (protein plastidic triosephosphate isomerase); inhibited by p-hydroxymercuribenzoate, copper sulfate, iodoacetate, arsenate (competitive), 2-phospho-D-glycerate (competitive)
   enzyme: triose-phosphate isomerase [Escherichia coli], encoded by tpiA (b3919); inhibited by 2-phosphoglycolate (competitive); located in cytosol
11. D-glyceraldehyde 3-phosphate + phosphate + NAD+ <=> H+ + 3-phospho-D-glyceroyl phosphate + NADH (EC 1.2.1.12; GAPOXNPHOSPHN-RXN)
   enzyme: glyceraldehyde-3-phosphate dehydrogenase [Thermotoga maritima], encoded by gap (TM_0688); inhibited by L-glyceraldehyde 3-phosphate (allosteric), arsenate (allosteric), D-glyceraldehyde 3-phosphate (allosteric); located in cytosol
   enzyme: NAD-dependent glyceraldehyde-3-phosphate dehydrogenase [Pinus sylvestris], encoded by GapCp1 (O65876); located in chloroplast
   enzyme: glyceraldehyde-3-phosphate dehydrogenase [Mycoplasma pneumoniae], encoded by gapA (MPN_430); located in cytosol
   enzyme: glyceraldehyde 3-phosphate dehydrogenase [Arabidopsis thaliana], encoded by GapA-1 (At3g26650)
   enzyme: NAD+-dependent glyceraldehyde-3-phosphate dehydrogenase [Streptococcus mutans], encoded by gapC (Q8DVV3); inhibited by NADH (competitive), β-D-fructose 1,6-bisphosphate (competitive), cyclic-AMP (competitive), AMP (competitive), ADP (competitive), ATP (competitive), phosphoenolpyruvate (noncompetitive)
   enzyme: glyceraldehyde 3-phosphate dehydrogenase [Solanum tuberosum], encoded by GAPC (Q8LK04)
   enzyme: glyceraldehyde-3-phosphate dehydrogenase, gene not recorded (protein GAP)
   enzyme: glyceraldehyde-3-phosphate dehydrogenase [Lactobacillus delbrueckii], encoded by gap (O32755)
   enzyme: glyceraldehyde-3-phosphate dehydrogenase [Escherichia coli], encoded by gapA (b1779); activated by arsenate; inhibited by iodoacetate; located in cytosol
   enzyme: glyceraldehyde 3-phosphate dehydrogenase, gene not recorded (protein glyceraldehyde 3-phosphate dehydrogenase subunit); inhibited by Cu2+, Hg2+, p-chloromercuribenzoate, iodoacetamide
   enzyme: glyceraldehyde-3-phosphate dehydrogenase [Ogataea angusta], encoded by GPD (HPODL_04957)
   enzyme: glyceraldehyde-3-phosphate dehydrogenase [Homo sapiens], encoded by GAPDHS (HSD-35)
   enzyme: NAD-dependent glyceraldehyde-3-phosphate dehydrogenase, gene not recorded; inhibited by NADH (competitive), 2,3-diphospho-D-glycerate (competitive)
   enzyme: glyceraldehyde-3-phosphate dehydrogenase [Homo sapiens], encoded by GAPDH (CDABP0047); located in cytoplasm
   enzyme: glyceraldehyde-3-phosphate dehydrogenase [Bacillus coagulans], encoded by gap
   follows step 9
12. 3-phospho-D-glyceroyl phosphate + ADP <=> 3-phospho-D-glycerate + ATP (EC 2.7.2.3; PHOSGLYPHOS-RXN)
   enzyme: phosphoglycerate kinase [Homo sapiens], encoded by PGK2 (P07205); located in cytosol
   enzyme: phosphoglycerate kinase [Escherichia coli], encoded by pgk (b2926); cofactors: Mg2+; located in cytosol
   enzyme: phosphoglycerate kinase [Candida boidinii], encoded by PGK (Q5KTR2)
   enzyme: phosphoglycerate kinase [Thermotoga maritima], encoded by pgk (TM_0689); located in cytosol
   enzyme: 3-phosphoglycerate kinase, gene not recorded (protein cytosolic 3-phosphoglycerate kinase); inhibited by ATP
   enzyme: phosphoglycerate kinase [Mycoplasma pneumoniae], encoded by pgk (MPN_429); located in cytosol
   enzyme: phosphoglycerate kinase [Homo sapiens], encoded by PGK1 (MIG10)
   enzyme: 3-phosphoglycerate kinase [Spinacia oleracea], encoded by PGK1 (P29409); inhibited by ATP; located in chloroplast
   enzyme: phosphoglycerate kinase [Lactobacillus delbrueckii], encoded by pgk (O32756)
   enzyme: phosphoglycerate kinase [Synechocystis sp. PCC 6803], encoded by pgk; located in cytosol
13. 3-phospho-D-glycerate <=> 2-phospho-D-glycerate (EC 5.4.2.12; 3PGAREARR-RXN)
   enzyme: 2,3-bisphosphoglycerate-independent phosphoglycerate mutase [Escherichia coli], encoded by gpmM (b3612); cofactors: Mn2+; located in cytosol
   enzyme: 2,3-bisphosphoglycerate-independent phosphoglycerate mutase [Mycoplasma pneumoniae], encoded by pgmI (MPN_628)
   enzyme: phosphoglycerate mutase [Methanothermobacter thermautotrophicus], encoded by apgM1 (MTH_1591), apgM2 (MTH_418)
   enzyme: 2,3-bisphosphoglycerate-independent phosphoglycerate mutase [Methanocaldococcus jannaschii], encoded by apgM1 (MJ1612); activated by Mg2+ (allosteric)
   enzyme: 2,3-bisphosphoglycerate-dependent phosphoglycerate mutase [Zea mays], encoded by PGAM-i (P30792); located in cytosol
   enzyme: phosphoglycerate mutase [Synechococcus elongatus], encoded by pgam1 (Q31R02)
   enzyme: 2,3-bisphosphoglycerate-independent phosphoglycerate mutase [Pyrococcus furiosus], encoded by pgm
14. 3-phospho-D-glycerate <=> 2-phospho-D-glycerate (EC 5.4.2.11; RXN-15513)
   enzyme: 2,3-bisphosphoglycerate-dependent phosphoglycerate mutase [Saccharomyces cerevisiae], encoded by GPM1 (YKL152C); cofactors: 2,3-diphospho-D-glycerate
   enzyme: 2,3-bisphosphoglycerate-dependent phosphoglycerate mutase [Homo sapiens], encoded by BPGM (P07738), PGAM2 (P15259); cofactors: 2,3-diphospho-D-glycerate
   enzyme: 2,3-bisphosphoglycerate-dependent phosphoglycerate mutase [Homo sapiens], encoded by PGAM1 (CDABP0006); cofactors: 2,3-diphospho-D-glycerate; located in cytosol
   enzyme: phosphoglycerate mutase [Escherichia coli], encoded by gpmA (b0755); cofactors: 2,3-diphospho-D-glycerate; inhibited by vanadate, phosphate, K+; located in cytosol
   enzyme: 2,3-bisphosphoglycerate-dependent phosphoglycerate mutase [Thermotoga maritima], encoded by apgM (TM_1774); cofactors: 2,3-diphospho-D-glycerate
   follows step 12
15. 2-phospho-D-glycerate <=> phosphoenolpyruvate + H2O (EC 4.2.1.11; 2PGADEHYDRAT-RXN)
   enzyme: phosphoglycerate enolase [Homo sapiens], encoded by ENO2 (P09104), ENO3 (P13929), ENO1 (P06733); located in cytosol
   enzyme: enolase [Pyrococcus furiosus], encoded by eno (PF0215); cofactors: Mn2+, Mg2+; inhibited by citrate (competitive), D-threo-isocitrate
   enzyme: enolase [Saccharomyces cerevisiae], encoded by ENO2 (YHR174W)
   enzyme: enolase, gene not recorded (protein cytosolic enolase); activated by Mg2+; inhibited by diphosphate (competitive), Ni2+ (competitive), 2-phosphoglycolate (competitive), fluoride, Ca2+ (noncompetitive)
   enzyme: enolase, gene not recorded (protein Eno); cofactors: Mg2+; inhibited by phosphate (competitive), fluoride (competitive)
   enzyme: enolase [Hevea brasiliensis], encoded by ENO1 (Q9LEJ0)
   enzyme: enolase [Synechococcus elongatus], encoded by eno (Synpcc7942_0639)
   enzyme: enolase, gene not recorded
   enzyme: phosphopyruvate hydratase [Methanothermobacter thermautotrophicus], encoded by eno (MTH_43)
   enzyme: enolase [Escherichia coli], encoded by eno (b2779); cofactors: Mg2+; inhibited by fluoride; located in cytosol, extracellular space, cytoskeleton
   enzyme: enolase [Streptococcus mutans], encoded by eno (SMU_1247); activated by Mg2+ (allosteric); inhibited by fluoride (competitive), fluoride (noncompetitive), acidulated phosphate fluoride (competitive)
   enzyme: enolase [Mycoplasma pneumoniae], encoded by eno (MPN_606)
   enzyme: enolase [Lactobacillus plantarum], encoded by eno (Q5NJY7)
   enzyme: enolase [Arabidopsis thaliana], encoded by LOC2 (At2g36530); located in cytoplasm
   enzyme: enolase, gene not recorded (protein plastidic enolase); activated by Mg2+; inhibited by Ca2+ (competitive), 2-phosphoglycolate (competitive), diphosphate (competitive), fluoride, Ni2+ (competitive)
   enzyme: enolase [Thermotoga maritima], encoded by eno; located in cytosol
   enzyme: enolase [Methylobacterium extorquens], encoded by eno
   follows step 13
16. H+ + phosphoenolpyruvate + ADP => pyruvate + ATP (EC 2.7.1.40; PEPDEPHOS-RXN)
   enzyme: pyruvate kinase, gene not recorded (protein pyruvate kinase α subunit + pyruvate kinase β subunit); cofactors: K+, Mg2+; activated by D-gluconate 6-phosphate (allosteric); inhibited by oxalate, 2-oxoglutarate, citrate
   enzyme: pyruvate kinase, gene not recorded (protein pyruvate kinase subunit); activated by Co2+ (allosteric), Mn2+ (allosteric), Mg2+ (allosteric), phosphoenolpyruvate (allosteric)
   enzyme: pyruvate kinase, gene not recorded (protein pyruvate kinase subunit); cofactors: K+, Mg2+; inhibited by β-D-fructose 1,6-bisphosphate, L-glutamate (allosteric), ATP (allosteric)
   enzyme: pyruvate kinase [Escherichia coli], encoded by pykF (b1676); cofactors: K+, Mg2+; activated by Ca2+, β-D-fructose 1,6-bisphosphate (allosteric), PTSH-MONOMER (allosteric); inhibited by ATP, Ca2+, GTP, succinyl-CoA; located in cytosol
   enzyme: pyruvate kinase [Synechococcus elongatus], encoded by pyk (Q31S39)
   enzyme: pyruvate kinase, gene not recorded (protein pyruvate kinase subunit); activated by Mg2+ (allosteric), Mn2+ (allosteric), β-D-fructose 1,6-bisphosphate (allosteric), ammonium (allosteric), K+ (allosteric); inhibited by phosphate (allosteric)
   enzyme: pyruvate kinase [Lactococcus lactis], encoded by pyk (LL1332); cofactors: Mg2+; activated by β-D-fructose 1,6-bisphosphate (allosteric)
   enzyme: pyruvate kinase [Homo sapiens], encoded by PKLR (P30613)
   enzyme: pyruvate kinase, gene not recorded; cofactors: K+, Mg2+; activated by L-aspartate (allosteric); inhibited by L-glutamate (allosteric), rutin, oxalate, quercetin
   enzyme: pyruvate kinase [Escherichia coli], encoded by pykA (b1854); cofactors: K+, Mg2+; activated by D-ribose 5-phosphate, AMP (allosteric), D-glucose 6-phosphate; inhibited by phosphate (noncompetitive); located in cytosol
   enzyme: pyruvate kinase [Thermotoga maritima], encoded by pyk (TM_0208)
   enzyme: pyruvate kinase, gene not recorded (protein pyruvate kinase subunit); cofactors: K+, Mg2+; activated by L-aspartate, CMP (allosteric), GMP, AMP, phosphate, L-tryptophan, GDP, 3-phospho-D-glycerate, UDP (allosteric); inhibited by oxalate (competitive), ATP (competitive), fumarate, ATP (noncompetitive), oxalate (noncompetitive), Ni2+, Ca2+, citrate
   enzyme: pyruvate kinase [Homo sapiens], encoded by PKM2 (P14618); located in cytosol
   enzyme: pyruvate kinase, gene not recorded
   enzyme: pyruvate kinase, gene not recorded; cofactors: Mn2+, Mg2+; activated by glucose-1,6-bisphosphate, β-D-fructose 1,6-bisphosphate, cyclic-AMP; inhibited by ADP, ATP, L-alanine (allosteric), Ca2+
   enzyme: pyruvate kinase [Thermoproteus tenax], encoded by pyk
   enzyme: pyruvate kinase [Pyrococcus furiosus], encoded by PF1188
   enzyme: pyruvate kinase [Streptococcus sanguinis], encoded by pykF
17. 2 H+ + phosphate + phosphoenolpyruvate + AMP <=> H2O + pyruvate + ATP (EC 2.7.9.2; PEPSYNTH-RXN)
   enzyme: phosphoenolpyruvate synthetase [Escherichia coli], encoded by ppsA (b1702); cofactors: Mg2+; inhibited by 2-oxoglutarate, oxalate, fluoride, phosphoenolpyruvate, oxaloacetate, AMP, ADP, p-hydroxymercuribenzoate; located in cytosol
   enzyme: phosphoenolpyruvate synthetase [Pyrococcus furiosus], encoded by ppsA (PF0043); cofactors: Ca2+
   enzyme: pyruvate, water dikinase, gene not recorded (protein pyruvate, water dikinase monomer)
   follows step 15
18. pyruvate + coenzyme A <=> formate + acetyl-CoA (EC 2.3.1.54; PYRUVFORMLY-RXN)
   enzyme: pyruvate formate lyase, gene not recorded; activated by pyruvate formate lyase activating enzyme
   enzyme: pyruvate formate-lyase [Streptococcus mutans], encoded by pfl (SMU_402); inhibited by glycerone phosphate, D-glyceraldehyde 3-phosphate
   enzyme: pyruvate formate-lyase, gene not recorded (protein activated 2-ketobutyrate formate-lyase / pyruvate formate-lyase 4)
   enzyme: pyruvate formate-lyase [Escherichia coli], encoded by pflB (b0903); inhibited by phosphinate (irreversible), methacrylate (irreversible), oxygen (irreversible); located in cytosol
   enzyme: pyruvate formate-lyase [Clostridium pasteurianum], encoded by pfl (Q46266)
   enzyme: pyruvate formate-lyase [Escherichia coli], encoded by tdcE
   enzyme: pyruvate formate-lyase [Chlamydomonas reinhardtii], encoded by PFL1 (A8HMX2); located in mitochondrion, chloroplast
   follows step 2, 16
19. ATP + acetate <=> ADP + acetyl phosphate (EC 2.7.2.15, 2.7.2.1; ACETATEKIN-RXN)
   enzyme: acetate kinase [Salmonella enterica], encoded by eutP (STM2469), eutQ (STM2468)
   enzyme: acetate kinase, gene not recorded
   enzyme: acetate kinase [[Clostridium] sticklandii], encoded by ackA (E3PRH0)
   enzyme: acetate kinase [Escherichia coli], encoded by purT (b1849); located in cytosol
   enzyme: acetate kinase [Thermotoga maritima], encoded by ackA (TM_0274); cofactors: Mn2+; located in cytosol
   enzyme: acetate kinase [Clostridium acetobutylicum], encoded by ackA (CA_C1743); cofactors: Mn2+; inhibited by p-hydroxymercuribenzoate, Hg2+
   enzyme: acetate kinase, gene not recorded (protein Ack); cofactors: Mg2+; inhibited by phenylglyoxal, diethylpyrocarbonate
   enzyme: acetate kinase, gene not recorded; activated by Mg2+ (allosteric)
   enzyme: acetate kinase [Escherichia coli], encoded by ackA (b2296); cofactors: Mg2+; inhibited by p-chloromercuribenzoate; located in cytosol
   enzyme: acetate kinase [Chlamydomonas reinhardtii], encoded by ACK1 (A8J000); located in chloroplast
   enzyme: acetate kinase [Clostridium kluyveri], encoded by ackA (CKL_1391)
   enzyme: acetate kinase [Mycoplasma pneumoniae], encoded by ackA (MPN_533); located in cytosol
   enzyme: acetate kinase [Methanosarcina thermophila], encoded by ack
   follows step 5
20. acetyl phosphate + coenzyme A <=> phosphate + acetyl-CoA (EC 2.3.1.8; PHOSACETYLTRANS-RXN)
   enzyme: phosphotransacetylase [Lactobacillus sanfranciscensis], encoded by pta (Q9F1X6)
   enzyme: phosphotransacetylase [Clostridium acetobutylicum], encoded by pta (CA_C1742); activated by K+, ammonium; inhibited by Na+
   enzyme: phosphate acetyltransferase [Escherichia coli], encoded by pta (b2297); activated by phosphoenolpyruvate, pyruvate; inhibited by NADH (noncompetitive), pyruvate, NADPH (noncompetitive), phosphoenolpyruvate, ATP (noncompetitive), ADP (noncompetitive); located in cytosol
   enzyme: phosphotransacetylase, gene not recorded; cofactors: K+; inhibited by phosphate, Na+, sulfate, arsenate
   enzyme: phosphate acetyltransferase [Mycoplasma pneumoniae], encoded by pta (MPN_428); located in cytosol
   enzyme: phosphotransacetylase, gene not recorded
   enzyme: phosphate acetyltransferase [Paracoccus denitrificans], encoded by pta (P39197)
   enzyme: phosphate acetyltransferase, gene not recorded
   enzyme: phosphate acetyltransferase [Roseovarius nubinhibens], encoded by pta (A3SR26)
   enzyme: phosphate acetyltransferase [Escherichia coli], encoded by eutD (b2458); activated by pyruvate; located in cytosol
   enzyme: phosphate acetyltransferase [Chlamydomonas reinhardtii], encoded by PAT2 (A8IZZ9); located in chloroplast
   enzyme: phosphate acetyltransferase [Thermotoga maritima], encoded by pta (TM_1130); activated by Mg2+, ammonium chloride; inhibited by ammonium sulfate; located in cytosol
   enzyme: phosphate acetyltransferase [Salmonella enterica], encoded by pduL (STM2047)
   enzyme: phosphate acetyltransferase [Clostridium kluyveri], encoded by pta (A5N801)
   enzyme: phosphate acetyltransferase [Methanosarcina thermophila], encoded by pta; located in plasma membrane
21. acetyl-CoA + NADH + H+ <=> acetaldehyde + coenzyme A + NAD+ (EC 1.2.1.10; ACETALD-DEHYDROG-RXN)
   enzyme: acylating aldehyde dehydrogenase [Pseudomonas putida], encoded by todI (Q51949)
   enzyme: acetaldehyde dehydrogenase [Clostridium acetobutylicum], encoded by adhE (CA_P0162)
   enzyme: acetaldehyde dehydrogenase [Escherichia coli], encoded by adhE (b1241); cofactors: Fe2+; activated by a thiol, 3-pyridinecarboxaldehyde adenine dinucleotide, NAD+; inhibited by AMP (competitive), guaiacol, ADP-D-ribose, benzaldehyde (competitive), AMP; located in cytosol
   enzyme: acetaldehyde dehydrogenase (acetylating) [Salmonella enterica], encoded by eutE (STM2463)
   enzyme: acetaldehyde dehydrogenase (acetylating) [Escherichia coli], encoded by mhpF (b0351); inhibited by acetaldehyde (competitive); located in cytosol
   enzyme: acetaldehyde dehydrogenase [Chlamydomonas reinhardtii], encoded by ADH1 (A8JI07); located in chloroplast
   enzyme: acetaldehyde dehydrogenase [Escherichia coli], encoded by eutE (b2455); located in cytosol
   enzyme: acetaldehyde dehydrogenase, gene not recorded
   enzyme: aldehyde dehydrogenase, gene not recorded
   enzyme: acetaldehyde dehydrogenase (acylating) [Pseudomonas sp. CF600], encoded by dmpF (Q52060)
   enzyme: acetaldehyde dehydrogenase (acetylating) [Bilophila wadsworthia], encoded by adhE (HMPREF0179_00640)
   enzyme: acetaldehyde dehydrogenase [Pseudomonas putida], encoded by cmtH
   follows step 18
22. acetaldehyde + NADH + H+ <=> ethanol + NAD+ (EC 1.1.1.1; ALCOHOL-DEHYDROG-RXN)
   enzyme: alcohol dehydrogenase, gene not recorded
   enzyme: alcohol dehydrogenase [Clostridium acetobutylicum], encoded by adhE (CA_P0162)
   enzyme: ethanol dehydrogenase [Corynebacterium glutamicum], encoded by fadH (Q8NTI8); activated by Zn2+; inhibited by EDTA
   enzyme: alcohol dehydrogenase [Saccharomyces cerevisiae], encoded by ADH5 (YBR145W)
   enzyme: alcohol dehydrogenase [Zea mays], encoded by ADH1 (P00333)
   enzyme: alcohol dehydrogenase [Chlamydomonas reinhardtii], encoded by ADH1 (A8JI07); located in chloroplast
   enzyme: ethanol dehydrogenase [Saccharomyces cerevisiae], encoded by ADH1 (YOL086C), ADH3 (YMR083W), ADH2 (YMR303C)
   enzyme: ethanol:NAD+ oxidoreductase [Homo sapiens], encoded by ADH1B (P00325); inhibited by N-isopropylformamide, a sulfoxide, 4-methylpyrazole
   enzyme: ethanol dehydrogenase, gene not recorded
   enzyme: ethanol dehydrogenase [Ralstonia eutropha], encoded by furX (Q46UZ9)
   enzyme: NAD-dependent alcohol dehydrogenase [Streptococcus mutans], encoded by adhE (P72480)
   enzyme: ethanol dehydrogenase [Escherichia coli], encoded by adhE (b1241); cofactors: Fe2+; activated by 3-pyridinecarboxaldehyde adenine dinucleotide, NAD+, a thiol; inhibited by AMP, ADP-D-ribose, AMP (competitive), guaiacol, benzaldehyde (competitive); located in cytosol
   enzyme: alcohol dehydrogenase [Solanum tuberosum], encoded by ADH1 (P14673)
   enzyme: ethanol dehydrogenase [Escherichia coli], encoded by adhP (b1478); inhibited by 4-methylpyrazole (noncompetitive), pyrazole (noncompetitive); located in cytosol
   enzyme: alcohol dehydrogenase, gene not recorded; inhibited by pyrazole
   enzyme: alcohol dehydrogenase [Pisum sativum], encoded by adh (P12886)
   enzyme: alcohol dehydrogenase [Nicotiana tabacum], encoded by ADH2 (Q6IVK8)
   enzyme: alcohol dehydrogenase [Salmonella enterica], encoded by eutG

Genes (105): nanK, Gne, nanE, nagA, nagB, glmD, GPI1, FINS1, fbp, FBP1, slr2094, FBP2, glpX, HCEF1, phoA, ybhA, yggF, pfkA, PFKP, PFKM, PFK1, PFK2, pfkB, PFKL, MJ1585, ALDOC, FBA2, ALDOA, fbaA, aroA', FBA1, fbaB, fba, ALDOB, tpiA, pgk, TPI1, CTIMC, gap, GapCp1, gapA, GapA-1, gapC, GAPC, GPD, GAPDHS, GAPDH, PGK2, PGK, PGK1, gpmM, pgmI, apgM1, PGAM-i, apgM2, pgam1, pgm, GPM1, BPGM, PGAM1, gpmA, apgM, PGAM2, ENO2, eno, ENO1, ENO3, LOC2, pykF, pyk, PKLR, pykA, PKM2, PF1188, ppsA, pfl, pflB, tdcE, PFL1, eutP, ackA, purT, ACK1, eutQ, ack, pta, eutD, PAT2, pduL, todI, adhE, eutE, mhpF, ADH1, dmpF, cmtH, fadH, ADH5, ADH1B, ADH3, furX, adhP, adh, ADH2, eutG
